sirolimus
Type: chemical
Organism: Homo sapiens
Identifier: CHEBI:9168

Targets:
1. sirolimus (chemical) up-regulates AKT (protein family) (indirect). PMID 16452206
2. sirolimus (chemical) up-regulates AKT1 (indirect). PMID 16452206
3. sirolimus (chemical) up-regulates IRS1 (indirect). PMID 16452206
4. sirolimus (chemical) represses the expression of CD40 (indirect). PMID 18652845
5. sirolimus (chemical) represses the expression of CD80 (indirect). PMID 18652845
6. sirolimus (chemical) represses the expression of CD86 (indirect). PMID 18652845
7. sirolimus (chemical) represses the expression of LILRB1 (indirect). PMID 18652845
8. sirolimus (chemical) represses the expression of LILRB2 (indirect). PMID 18652845
9. sirolimus (chemical) represses the expression of LILRB4 (indirect). PMID 18652845
10. sirolimus (chemical) down-regulates the activity of MTOR by chemical inhibition. PMID 7566123
11. sirolimus (chemical) down-regulates MTOR by chemical inhibition. PMID 18636076, PMID 21757781, PMID 17350953
12. sirolimus (chemical) down-regulates mTORC1 (complex) by chemical inhibition. PMID 17350953